A mathematical model (Homo sapiens)

Compartments: Homo sapiens, Cell, Cytoplasm; Homo sapiens, Cell, Cytosol; Homo sapiens, Cell Membrane; Homo sapiens, Cell, Mitochondrial Matrix; Homo sapiens; Homo sapiens, Cell, Mitochondrial membrane

Species
- Adenosine triphosphate: symbol Compound414; in Homo sapiens, Cell, Cytoplasm; initial 1; HMDB HMDB0000538; KEGG C00002; PubChem 5957; CHEBI:15422; cas 56-65-5
- γ-Glutamylcysteine: symbol Compound826; in Homo sapiens, Cell, Cytoplasm; initial 1; HMDB HMDB0001049; KEGG C00669; PubChem 123938; CHEBI:17515; cas 636-58-8
- Glycine: symbol Compound78; in Homo sapiens, Cell, Cytoplasm; initial 1; HMDB HMDB0000123; KEGG C00037; PubChem 5257127; CHEBI:15428; cas 56-40-6
- Adenosine diphosphate: symbol Compound1034; in Homo sapiens, Cell, Cytoplasm; initial 1; HMDB HMDB0001341; KEGG C00008; PubChem 6022; CHEBI:16761; cas 58-64-0
- Phosphoric acid: symbol Compound1441; in Homo sapiens, Cell, Cytoplasm; initial 1; HMDB HMDB0002142; KEGG C00009; PubChem 1004; CHEBI:26078; cas 7664-38-2
- Glutathione: symbol Compound80; in Homo sapiens, Cell, Cytoplasm; initial 1; HMDB HMDB0000125; KEGG C00051; PubChem 124886; CHEBI:16856; cas 70-18-8
- Glutathione synthetase [Homo sapiens, Cell, Cytoplasm]: symbol ProteinComplex51; initial 1; UniProt P48637 GSS
- Glutathione synthetase [Homo sapiens, Cell, Cytoplasm]: symbol Protein736; initial 1; UniProt P48637 GSS
- Magnesium: symbol Compound423; in Homo sapiens, Cell, Cytoplasm; initial 1; HMDB HMDB0000547; KEGG C00305; PubChem 888; CHEBI:18420; cas 22537-22-0
- S-(methyl)glutathione: symbol Compound40690; in Homo sapiens, Cell, Cytosol; initial 1; HMDB HMDB0061366; KEGG C11347; PubChem 115260; cas 2922-56-7
- Water: symbol Compound1420; in Homo sapiens, Cell, Cytosol; initial 1; HMDB HMDB0002111; KEGG C00001; PubChem 962; CHEBI:15377; cas 7732-18-5
- L-Glutamic acid: symbol Compound95; in Homo sapiens, Cell, Cytosol; initial 1; HMDB HMDB0000148; KEGG C00025; PubChem 33032; CHEBI:16015; cas 56-86-0
- Methyl-S-Cysteinylglycine: symbol Compound40691; in Homo sapiens, Cell, Cytosol; initial 1; HMDB HMDB0061367
- Gamma-glutamyltransferase 6 [Homo sapiens, Cell, Cytosol]: symbol ProteinComplex346; initial 1; UniProt Q6P531 GGT6
- Gamma-glutamyltransferase 6 [Homo sapiens, Cell, Cytosol]: symbol Protein2599; initial 1; UniProt Q6P531 GGT6
- Methyl-S-cystein: symbol Compound40692; in Homo sapiens, Cell, Cytosol; initial 1; HMDB HMDB0061368; PubChem 55290163
- Aminopeptidase N [Homo sapiens, Cell, Cytosol]: symbol ProteinComplex52; initial 1; UniProt P15144 ANPEP
- Aminopeptidase N [Homo sapiens, Cell, Cytosol]: symbol Protein435; initial 1; UniProt P15144 ANPEP
- Zinc (II) ion: symbol Compound1005; in Homo sapiens, Cell, Cytosol; initial 1; HMDB HMDB0001303; KEGG C00038; PubChem 32051; CHEBI:29105; cas 23713-49-7
- Caspase-7 [Homo sapiens, Cell, Cytosol]: symbol ProteinComplex1097; initial 1; UniProt P55210 CASP7
- Caspase-7 [Homo sapiens, Cell, Cytosol]: symbol Protein5802; initial 1; UniProt P55210 CASP7
- Zinc: symbol Compound9795; in Homo sapiens, Cell, Cytosol; initial 1; HMDB HMDB0015532; PubChem 23994; CHEBI:27363; cas 7440-66-6
- L-amino acid: symbol Compound40694; in Homo sapiens, Cell Membrane; initial 1; HMDB HMDB0061370; KEGG C00041; PubChem 5950; CHEBI:16977; cas 56-41-7
- (5-L-Glutamyl)-L-amino acid : symbol Compound40693; in Homo sapiens, Cell Membrane; initial 1; HMDB HMDB0061369; KEGG C03740; PubChem 440103; CHEBI:50619; cas 5875-41-2
- Cysteinylglycine: symbol Compound55; in Homo sapiens, Cell Membrane; initial 1; HMDB HMDB0000078; KEGG C01419; PubChem 439498; CHEBI:4047; cas 19246-18-5
- L-Cysteine: symbol Compound448; in Homo sapiens, Cell, Cytosol; initial 1; HMDB HMDB0000574; KEGG C00097; PubChem 5862; CHEBI:17561; cas 52-90-4
- Glutamate--cysteine ligase: symbol ProteinComplex50; in Homo sapiens, Cell, Cytosol; initial 1; UniProt P48506 GCLC; UniProt P48507 GCLM
- Glutamate--cysteine ligase catalytic subunit: symbol Protein491; in Homo sapiens, Cell, Cytosol; initial 1; UniProt P48506 GCLC
- Glutamate--cysteine ligase regulatory subunit: symbol Protein492; in Homo sapiens, Cell, Cytosol; initial 1; UniProt P48507 GCLM
- Pyroglutamic acid: symbol Compound182; in Homo sapiens, Cell, Cytosol; initial 1; HMDB HMDB0000267; KEGG C01879; PubChem 7405; CHEBI:18183; cas 98-79-3
- 5-oxoprolinase [Homo sapiens, Cell, Cytosol]: symbol ProteinComplex49; initial 1; UniProt O14841 OPLAH
- 5-oxoprolinase [Homo sapiens, Cell, Cytosol]: symbol Protein800; initial 1; UniProt O14841 OPLAH
- Gamma-glutamylcyclotransferase [Homo sapiens, Cell, Cytosol]: symbol ProteinComplex48; initial 1; UniProt O75223 GGCT
- Gamma-glutamylcyclotransferase [Homo sapiens, Cell, Cytosol]: symbol Protein4542; initial 1; UniProt O75223 GGCT
- Oxidized glutathione: symbol Compound1847; in Homo sapiens, Cell, Mitochondrial Matrix; initial 1; HMDB HMDB0003337; KEGG C00127; PubChem 5255796; CHEBI:17858; cas 27025-41-8
- NADPH: symbol Compound146; in Homo sapiens, Cell, Mitochondrial Matrix; initial 1; HMDB HMDB0000221; KEGG C00005; PubChem 22833512; CHEBI:16474; cas 53-57-6
- NADP: symbol Compound143; in Homo sapiens, Cell, Mitochondrial Matrix; initial 1; HMDB HMDB0000217; KEGG C00006; PubChem 5886; CHEBI:18009; cas 53-59-8
- Glutathione reductase, mitochondrial [Homo sapiens, Cell, Mitochondrial Matrix]: symbol ProteinComplex25; initial 1; UniProt P00390 GSR
- Glutathione reductase, mitochondrial [Homo sapiens, Cell, Mitochondrial Matrix]: symbol Protein191; initial 1; UniProt P00390 GSR
- FAD: symbol Compound964; in Homo sapiens, Cell, Mitochondrial Matrix; initial 1; HMDB HMDB0001248; KEGG C00016; PubChem 643975; CHEBI:16238; cas 146-14-5
- Hydrogen peroxide: symbol Compound1783; in Homo sapiens, Cell, Mitochondrial Matrix; initial 1; HMDB HMDB0003125; KEGG C00027; PubChem 784; CHEBI:16240; cas 7722-84-1
- Glutathione peroxidase 1 [Homo sapiens, Cell, Mitochondrial Matrix]: symbol ProteinComplex26; initial 1; UniProt P07203 GPX1
- Glutathione peroxidase 1 [Homo sapiens, Cell, Mitochondrial Matrix]: symbol Protein773; initial 1; UniProt P07203 GPX1
- Bromomethane: symbol Compound12706; in Homo sapiens, Cell, Cytosol; initial 1; HMDB HMDB0031524; KEGG C18447; PubChem 6323; CHEBI:39275; cas 74-83-9
- Hydrogen bromide: symbol Compound40689; in Homo sapiens, Cell, Cytosol; initial 1; HMDB HMDB0061365; KEGG C13645; PubChem 22169024; CHEBI:47266; cas 10035-10-6
- Glutathione S-transferase omega-2 [Homo sapiens, Cell, Cytosol]: symbol ProteinComplex875; initial 1; UniProt Q9H4Y5 GSTO2
- Glutathione S-transferase omega-2 [Homo sapiens, Cell, Cytosol]: symbol Protein776; initial 1; UniProt Q9H4Y5 GSTO2
- Mitochondrial 2-oxoglutarate/malate carrier protein [Homo sapiens, Cell, Mitochondrial membrane]: symbol ProteinComplex306; initial 1; UniProt Q02978 SLC25A11
- Mitochondrial 2-oxoglutarate/malate carrier protein [Homo sapiens, Cell, Mitochondrial membrane]: symbol Protein1050; initial 1; UniProt Q02978 SLC25A11

Reactions
1. Adenosine triphosphate + Glycine + γ-Glutamylcysteine → Adenosine diphosphate + Glutathione + Phosphoric acid (biochemical reaction): Adenosine triphosphate + γ-Glutamylcysteine + Glycine => Adenosine diphosphate + Phosphoric acid + Glutathione
   enzymatic catalyst: Glutathione synthetase [Homo sapiens, Cell, Cytoplasm] (ProteinComplex51)
2. S-(methyl)glutathione + Water → L-Glutamic acid + Methyl-S-Cysteinylglycine (biochemical reaction): S-(methyl)glutathione + Water => L-Glutamic acid + Methyl-S-Cysteinylglycine
   enzymatic catalyst: Gamma-glutamyltransferase 6 [Homo sapiens, Cell, Cytosol] (ProteinComplex346)
3. Methyl-S-Cysteinylglycine + Water → Glycine + Methyl-S-cystein (biochemical reaction): Methyl-S-Cysteinylglycine + Water => Methyl-S-cystein + Glycine
   enzymatic catalysts: Aminopeptidase N [Homo sapiens, Cell, Cytosol] (ProteinComplex52), Caspase-7 [Homo sapiens, Cell, Cytosol] (ProteinComplex1097)
4. Glutathione + L-amino acid → (5-L-Glutamyl)-L-amino acid  + Cysteinylglycine (biochemical reaction): Glutathione + L-amino acid => (5-L-Glutamyl)-L-amino acid  + Cysteinylglycine
   enzymatic catalyst: Gamma-glutamyltransferase 6 [Homo sapiens, Cell, Cytosol] (ProteinComplex346)
5. Cysteinylglycine + Water → Glycine + L-Cysteine (biochemical reaction): Cysteinylglycine + Water => L-Cysteine + Glycine
   enzymatic catalysts: Aminopeptidase N [Homo sapiens, Cell, Cytosol] (ProteinComplex52), Caspase-7 [Homo sapiens, Cell, Cytosol] (ProteinComplex1097)
6. Adenosine triphosphate + L-Cysteine + L-Glutamic acid → Adenosine diphosphate + Phosphoric acid + γ-Glutamylcysteine (biochemical reaction): Adenosine triphosphate + L-Glutamic acid + L-Cysteine => Adenosine diphosphate + Phosphoric acid + γ-Glutamylcysteine
   enzymatic catalyst: Glutamate--cysteine ligase
7. Adenosine triphosphate + Pyroglutamic acid + 2 Water → Adenosine diphosphate + L-Glutamic acid + Phosphoric acid (biochemical reaction): Adenosine triphosphate + Pyroglutamic acid + 2 Water => Adenosine diphosphate + Phosphoric acid + L-Glutamic acid
   enzymatic catalyst: 5-oxoprolinase [Homo sapiens, Cell, Cytosol] (ProteinComplex49)
8. γ-Glutamylcysteine → L-Cysteine + Pyroglutamic acid (biochemical reaction): γ-Glutamylcysteine => L-Cysteine + Pyroglutamic acid
   enzymatic catalyst: Gamma-glutamylcyclotransferase [Homo sapiens, Cell, Cytosol] (ProteinComplex48)
9. (5-L-Glutamyl)-L-amino acid  → L-amino acid + Pyroglutamic acid (biochemical reaction): (5-L-Glutamyl)-L-amino acid  => Pyroglutamic acid + L-amino acid
   enzymatic catalyst: Gamma-glutamylcyclotransferase [Homo sapiens, Cell, Cytosol] (ProteinComplex48)
10. NADPH + Oxidized glutathione ↔ 2 Glutathione + NADP (biochemical reaction): Oxidized glutathione + NADPH <=> 2 Glutathione + NADP
   enzymatic catalyst: Glutathione reductase, mitochondrial [Homo sapiens, Cell, Mitochondrial Matrix] (ProteinComplex25)
11. 2 Glutathione + Hydrogen peroxide → Oxidized glutathione + 2 Water (biochemical reaction): 2 Glutathione + Hydrogen peroxide => Oxidized glutathione + 2 Water
   enzymatic catalyst: Glutathione peroxidase 1 [Homo sapiens, Cell, Mitochondrial Matrix] (ProteinComplex26)
12. Bromomethane + Glutathione → Hydrogen bromide + S-(methyl)glutathione (biochemical reaction): Bromomethane + Glutathione => Hydrogen bromide + S-(methyl)glutathione
   enzymatic catalyst: Glutathione S-transferase omega-2 [Homo sapiens, Cell, Cytosol] (ProteinComplex875)
13. Glutathione (↔) Transport: Homo sapiens, Cell, Cytoplasm to Homo sapiens, Cell, Mitochondrial Matrix (transport): Glutathione <=> Glutathione
   modifier: Mitochondrial 2-oxoglutarate/malate carrier protein [Homo sapiens, Cell, Mitochondrial membrane] (ProteinComplex306)
14. Glutamate Metabolism: (nothing) => L-Glutamic acid
15. Cysteine Metabolism: L-Cysteine => (nothing)
16. Taurine and Hypotaurine Metabolism: L-Cysteine => (nothing)

This is Pathway4 (SBML model, repository BIOIN401/Project14-T2PW).

Organism: Homo sapiens